Discovery of Aspirin's Antithrombotic Effects
The Discovery of Aspirin's Antithrombotic Effects. Jonathan Miner, et al. Tex Heart Inst J. 2007;34(2):179-186. PMC1894700, F4

Fig. 4 Synthetic pathway for prostaglandins and thromboxane A2. Aspirin inhibits cyclooxygenase-1, which is necessary for the synthesis of thromboxane A2 and prostaglandins.COX = cyclooxygenase; PGG2 = prostaglandin G2; PGH2 = prostaglandin H2
